Rutin
Drosophila melanogaster, Comparative Toxicogenomics Database, MeSH D012431

Interactions in context:
- Rutin inhibits the reaction [Sucrose results in decreased activity of ACE protein] (PMID 39510200)
- Rutin inhibits the reaction [Sucrose results in decreased activity of G6PD protein] (PMID 39510200)

Effects on cell and tissue processes:
- Rutin inhibits the reaction [Sucrose results in decreased hatching] (PMID 39510200)
- Rutin inhibits the reaction [Sucrose results in increased lactoperoxidase activity], in Body Regions (PMID 39510200)
- Rutin inhibits the reaction [Sucrose results in increased micronucleus organization], in Testis, Ovary (PMID 39510200)
- Rutin inhibits the reaction [Sucrose results in increased negative regulation of oviposition] (PMID 39510200)
- Rutin inhibits the reaction [Sucrose results in increased positive regulation of apoptotic process], in Testis, Ovary (PMID 39510200)
- Rutin inhibits the reaction [Sucrose results in increased positive regulation of catalase activity], in Body Regions (PMID 39510200)
- Rutin inhibits the reaction [Sucrose results in increased positive regulation of glutathione biosynthetic process], in Body Regions (PMID 39510200)
- Rutin inhibits the reaction [Sucrose results in increased positive regulation of reactive oxygen species biosynthetic process], in Testis, Ovary (PMID 39510200)
- Rutin inhibits the reaction [Sucrose results in increased positive regulation of superoxide dismutase activity], in Body Regions (PMID 39510200)
- Rutin inhibits the reaction [Sucrose results in decreased sex comb development] (PMID 39510200)
